Glycerol degradation via glycerol kinase pathway in Haemophilus influenzae (strain PittEE)

Class: Polyol metabolism

Sub-pathway: sn-glycerol 3-phosphate from glycerol
Step 1 of 1: Glycerol kinase, gene glpK (CGSHiEE_08730), UniProt A5UE44, EC 2.7.1.30
  glycerol + ATP = sn-glycerol 3-phosphate + ADP + H(+) [RHEA:21644]
  Regulation: Inhibited by fructose 1,6-bisphosphate (FBP).
  Function: Key enzyme in the regulation of glycerol uptake and metabolism. Catalyzes the phosphorylation of glycerol to yield sn-glycerol 3-phosphate.
  Evidence for the pathway: by sequence model

Sub-pathway: glycerone phosphate from sn-glycerol 3-phosphate (anaerobic route)
Step 1 of 1: Anaerobic glycerol-3-phosphate dehydrogenase subunit B, gene glpB (CGSHiEE_08760), UniProt A5UE48, EC 1.1.5.3
  a quinone + sn-glycerol 3-phosphate = dihydroxyacetone phosphate + a quinol [RHEA:18977]
  Cofactors: FMN
  Evidence for the pathway: by sequence model
